Beukes hip dysplasia
KEGG disease H01817
Also called: Beukes type hip dysplasia
Category: Congenital malformation

Beukes hip dysplasia (BHD) is an autosomal dominant disorder characterised by bilateral dysmorphism of the proximal femur, which results in severe degenerative osteoarthropathy. Pain develops in the hip joints in early childhood in the majority of affected persons and the course is progressive with severe crippling by early adulthood. General health is good, and height is not significantly reduced. The condition is unique in that the underlying dysplasia and subsequent osteoarthritis are confined to the hip joint. Identification of a mutation in UFSP2 has been reported.

## Genes
  UFSP2 (UFM1 specific peptidase 2)

## Classification
  Human diseases in ICD-11 classification > 20 Developmental anomalies > Structural developmental anomalies primarily affecting one body system > Structural developmental anomalies of the skeleton > LB74  Structural developmental anomalies of pelvic girdle

## Cross-references
  ICD-11: LB74
  MeSH: C564185
  OMIM: 142669

## References
  Watson CM et al. Identification of a mutation in the ubiquitin-fold modifier 1-specific peptidase 2 gene, UFSP2, in an extended South African family with Beukes hip dysplasia. S Afr Med J 105:558-63 (2015) doi:10.7196/SAMJnew.7917
  Cilliers HJ and Beighton P. Beukes familial hip dysplasia: an autosomal dominant entity. Am J Med Genet 36:386-90 (1990) PMID:2389793
